Set: C2C2-DOF_TRANSCRIPTION_FACTOR_FAMILY
Species: Arabidopsis thaliana
Database: PlantGSEA
Description: C2C2-Dof Transcription Factor Family
Collection: other

Genes (36):
- AT1G21340 (Dof-type zinc finger DNA-binding family protein)
- AT1G26790 (Dof-type zinc finger DNA-binding family protein)
- AT1G28310 (Dof-type zinc finger DNA-binding family protein)
- AT1G29160 (Dof-type zinc finger DNA-binding family protein)
- AT1G47655 (Dof-type zinc finger DNA-binding family protein)
- AT1G64620 (Dof-type zinc finger DNA-binding family protein)
- AT1G69570 (Dof-type zinc finger DNA-binding family protein)
- AT2G28510 (Dof-type zinc finger DNA-binding family protein)
- AT2G28810 (Dof-type zinc finger DNA-binding family protein)
- AT2G34140 (Dof-type zinc finger DNA-binding family protein)
- AT3G52440 (Dof-type zinc finger DNA-binding family protein)
- AT4G00940 (Dof-type zinc finger DNA-binding family protein)
- AT4G24060 (Dof-type zinc finger DNA-binding family protein)
- AT5G02460 (Dof-type zinc finger DNA-binding family protein)
- AT5G65590 (Dof-type zinc finger DNA-binding family protein)
- AT5G66940 (Dof-type zinc finger DNA-binding family protein)
- ATDOF4.2 (Dof-type zinc finger domain-containing protein)
- CDF1
- CDF2 (cycling DOF factor 2)
- CDF3 (cycling DOF factor 3)
- DAG1 (Dof-type zinc finger DNA-binding family protein)
- DAG2 (Dof-type zinc finger DNA-binding family protein)
- DOF1 (DOF zinc finger protein 1)
- DOF2 (DOF zinc finger protein 2)
- DOF2.4 (DNA binding with one finger 2.4)
- DOF4.3 (Dof-type zinc finger domain-containing protein)
- DOF4.4 (Dof-type zinc finger domain-containing protein)
- DOF4.5 (Dof-type zinc finger domain-containing protein)
- DOF4.7 (DNA binding with one finger 4.7)
- DOF6 (Dof-type zinc finger DNA-binding family protein)
- HCA2 (Dof-type zinc finger DNA-binding family protein)
- OBP1 (OBF binding protein 1)
- OBP2 (Dof-type zinc finger DNA-binding family protein)
- OBP3 (OBF-binding protein 3)
- OBP4 (OBF binding protein 4)
- TMO6 (TARGET OF MONOPTEROS 6)
